outer membrane protein, multidrug efflux system
KEGG ortholog K18903
Symbol: oprC, opcM

## Modules
* Multidrug resistance, efflux pump BpeEF-OprC (M00698)

## Functional classification
* KEGG Orthology (KO) > Brite Hierarchies > Protein families: signaling and cellular processes > Transporters
* KEGG Orthology (KO) > Brite Hierarchies > Protein families: signaling and cellular processes > Antimicrobial resistance genes
* Transporters > Other transporters > Pores ion channels
* Antimicrobial resistance genes > Gene sets > Multipdrug resistance modules > Multidrug resistance, efflux pump BpeEF-OprC

## Cross-references
* COG: COG1538
* TC: 1.B.17.3.3

## References
* Kumar A et al. Method for regulated expression of single-copy efflux pump genes in a surrogate Pseudomonas aeruginosa strain: identification of the BpeEF-OprC chloramphenicol and trimethoprim efflux pump of Burkholderia pseudomallei 1026b. Antimicrob Agents Chemother 50:3460-3 (2006) doi:10.1128/AAC.00440-06
